MNXR187571: alpha-humulene 10-hydroxylase

Reaction: alpha-humulene (MNXM1364207) + Reduced flavin (MNXM728242) + O2 (MNXM735438) = 10-hydroxy-alpha-humulene (MNXM2906) + Flavin (MNXM729101) + H2O (WATER)
Not balanced or not checked.
Compounds:
- alpha-humulene (MNXM1364207; chebi:5768), C15H24, charge 0, SMILES C/C1=C\CC/C(C)=C/CC(C)(C)/C=C/C1
- Reduced flavin (MNXM728242; seedM:cpd21035), C12H11N4O2*, charge 0, SMILES [*]N1C2=CC(C)=C(C)C=C2NC2C(=O)NC(=O)N=C21
- O2 (MNXM735438; chebi:15379), O2, charge 0, SMILES O=O
- 10-hydroxy-alpha-humulene (MNXM2906; chebi:63893), C15H24O, charge 0, SMILES C/C1=C\CC(C)(C)/C=C/C(O)/C(C)=C/CC1
- Flavin (MNXM729101; seedM:cpd11630), C12H9N4O2*, charge 0, SMILES [*]N1C2=CC(C)=C(C)C=C2N=C2C(=O)NC(=O)N=C21
- H2O (WATER; mnx:WATER), H2O, charge 0, SMILES [H]O[H]
EC numbers: 1.14.14.113 (alpha-humulene 10-hydroxylase)

The same reaction in each source database:
- ModelSEED rxn47664: O2 + Humulene + Reduced flavin = H2O + H+ + Flavin + 10-Hydroxy-alpha-humulene
